gja9a (ZFIN:ZDB-GENE-010619-3)
GO-CAM causal activity model. Organism: Danio rerio.

Annotated activities:
- gja9a has gap junction hemi-channel activity [mutant phenotype: PMID 22357795]
- gja9a acts causally upstream of or within sensory perception of light stimulus [mutant phenotype: PMID 21811399]
Other statements:
- gja9a (located in gap junction) [direct assay: PMID 17299759]